Reaction: Papain-like protease + 3-Chloro-N-[5-(7-ethoxy-1-benzofuran-2-yl)-1,3,4-oxadiazol-2-yl]-1-benzothiophene-2-carboxamide <-> Enzyme-inhibitor complex (SABIO-RK)

SARS coronavirus: enzyme, rep (P0C6X7), 1a (P0C6U8). Source: Inhibitor recognition specificity of MERS-CoV papain-like protease may differ from that of SARS-CoV. Version 3 (PMID 25746232).
  - Papain-like protease + 3-Chloro-N-[5-(7-ethoxy-1-benzofuran-2-yl)-1,3,4-oxadiazol-2-yl]-1-benzothiophene-2-carboxamide => Enzyme-inhibitor complex
Also curated for: SARS coronavirus EC 3.4.22.n14 (PMID 25746232).